Pathway figure: Inhibition of mechanosensitive signaling in myofibroblasts ameliorates experimental pulmonary fibrosis
Paper: Inhibition of mechanosensitive signaling in myofibroblasts ameliorates experimental pulmonary fibrosis. Yong Zhou, et al. J Clin Invest. 2013 Mar 1;123(3):1096-1108. PMC3582144, F7
Possible Homo sapiens genes, matched automatically to the figure's text: TGFB1, ACTC1, ACTA1, ROCK2, ACTB, ROCK1, BCL2, COL1A2, ACTA2, ACTG2, ACTG1

Caption: In response to extracellular biomechanical (e.g., matrix stiffness) and biochemical (e.g., active TGF-β1) stimuli, lung fibroblasts undergo actin cytoskeleton remodeling and activation of the actomyosin contractile system, resulting in MKL1 translocation from cytoplasm to nucleus, where it activates fibrotic genes that specify myofibroblast differentiation. Inhibition of ROCK blocks actin cytoskeletal reorganization, fibroblast acquisition of contractile activity, and MKL1 nuclear translocation, preventing fibroblast-to-myofibroblast differentiation. On the other hand, ROCK inhibition disrupts actin cytoskeleton required for myofibroblast contractility in preexisting myofibroblasts. This deactivates constitutively activated MKL1 nuclear signal in myofibroblasts, resulting in downregulation of the antiapoptotic protein BCL-2 and activation of the intrinsic apoptotic pathway.
